Recon3D flux-consistent model: genome-scale metabolic model of Homo sapiens (version 3.01)

The model has 10600 reactions, 5835 metabolites and 2247 genes. Metabolites by compartment: cytosol 2125, extracellular space 1579, mitochondrion 690, endoplasmic reticulum 571, peroxisome 312, lysosome 234, Golgi apparatus 228, nucleus 95, mitochondrial intermembrane space 1.

Subsystems (reactions, genes):
- Transport, extracellular: 2652, 291
- Exchange/demand reaction: 1787, 3
- Fatty acid oxidation: 961, 90
- Drug metabolism: 573, 55
- Transport, mitochondrial: 453, 49
- Cholesterol metabolism: 242, 37
- Peptide metabolism: 242, 0
- Fatty acid synthesis: 239, 61
- Transport, endoplasmic reticular: 211, 16
- Bile acid synthesis: 185, 57
- Glycerophospholipid metabolism: 165, 120
- Nucleotide interconversion: 164, 112
- Transport, peroxisomal: 154, 14
- Miscellaneous: 152, 126
- Sphingolipid metabolism: 133, 127
- Transport, lysosomal: 105, 26
- Transport, golgi apparatus: 98, 13
- Tyrosine metabolism: 93, 54
- Eicosanoid metabolism: 93, 38
- Steroid metabolism: 90, 55
- Keratan sulfate degradation: 76, 11
- Transport, nuclear: 71, 4
- Glycosphingolipid metabolism: 71, 54
- Inositol phosphate metabolism: 65, 91
- Folate metabolism: 59, 15
- Glycine, serine, alanine, and threonine metabolism: 47, 29
- Blood group synthesis: 47, 13
- Vitamin A metabolism: 47, 41
- Methionine and cysteine metabolism: 46, 35
- Tryptophan metabolism: 45, 45
- Valine, leucine, and isoleucine metabolism: 45, 41
- Chondroitin synthesis: 45, 41
- Chondroitin sulfate degradation: 44, 10
- Glycolysis/gluconeogenesis: 42, 79
- Starch and sucrose metabolism: 42, 29
- Pentose phosphate pathway: 41, 23
- Arachidonic acid metabolism: 41, 48
- Arginine and proline metabolism: 40, 33
- Phosphatidylinositol phosphate metabolism: 40, 37
- Urea cycle: 40, 24
- Phenylalanine metabolism: 36, 33
- Pyrimidine catabolism: 34, 29
- Purine catabolism: 34, 30
- Aminosugar metabolism: 32, 31
- Pyruvate metabolism: 32, 42
- Lysine metabolism: 31, 43
- Heparan sulfate degradation: 27, 6
- NAD metabolism: 27, 29
- Androgen and estrogen synthesis and metabolism: 26, 46
- Fructose and mannose metabolism: 23, 31
- Keratan sulfate synthesis: 22, 20
- Pyrimidine synthesis: 21, 21
- Citric acid cycle: 20, 28
- Heme synthesis: 19, 10
- Ubiquinone synthesis: 18, 5
- O-glycan metabolism: 18, 24
- N-glycan synthesis: 18, 3
- Tetrahydrobiopterin metabolism: 18, 13
- Glutamate metabolism: 16, 16
- Glutathione metabolism: 16, 25
- Propanoate metabolism: 15, 43
- Cytochrome metabolism: 15, 16
- Purine synthesis: 15, 9
- Glyoxylate and dicarboxylate metabolism: 14, 29
- Galactose metabolism: 14, 18
- Histidine metabolism: 14, 20
- CoA synthesis: 14, 10
- Vitamin D metabolism: 13, 2
- Alanine and aspartate metabolism: 13, 14
- N-glycan degradation: 12, 11
- Biotin metabolism: 12, 2
- Dietary fiber binding: 12, 0
- Vitamin B6 metabolism: 11, 4
- Beta-Alanine metabolism: 10, 15
- Vitamin C metabolism: 10, 10
- Oxidative phosphorylation: 10, 101
- Vitamin B2 metabolism: 9, 10
- Triacylglycerol synthesis: 9, 21
- Linoleate metabolism: 9, 31
- Taurine and hypotaurine metabolism: 8, 6
- C5-branched dibasic acid metabolism: 8, 3
- Leukotriene metabolism: 8, 25
- ROS detoxification: 7, 4
- R group synthesis: 6, 0
- Thiamine metabolism: 6, 2
- N-glycan metabolism: 6, 6
- Hyaluronan metabolism: 5, 7
- Vitamin E metabolism: 5, 0
- Squalene and cholesterol synthesis: 5, 6
- Heme degradation: 4, 5
- CoA catabolism: 4, 7
- Butanoate metabolism: 3, 9
- D-alanine metabolism: 3, 3
- Limonene and pinene degradation: 3, 2
- Nucleotide salvage pathway: 3, 2
- Hippurate metabolism: 2, 0
- Xenobiotics metabolism: 2, 0
- Protein formation: 2, 0
- Vitamin B12 metabolism: 1, 0
- Alkaloid synthesis: 1, 1
- Nucleotide sugar metabolism: 1, 1
- Nucleotide metabolism: 1, 1
- Lipoate metabolism: 1, 1

Biomass reaction Generic Human Biomass Reaction: 20.6508 Water [cytosol] + 20.7045 Adenosine Triphosphate [cytosol] + 0.385872 L-Glutamate [cytosol] + 0.352607 L-Aspartate [cytosol] + 0.036117 Guanosine-5'-Triphosphate [cytosol] + 0.505626 L-Alanine [cytosol] + 0.279425 L-Asparagine [cytosol] + 0.046571 L-Cysteine [cytosol] + 0.325996 L-Glutamine [cytosol] + 0.538891 Glycine [cytosol] + 0.392525 L-Serine [cytosol] + 0.31269 L-Threonine [cytosol] + 0.592114 L-Lysine [cytosol] + 0.35926 L-Arginine [cytosol] + 0.153018 L-Methionine [cytosol] + 0.023315 1-Phosphatidyl-1D-Myo-Inositol [cytosol] + 0.039036 Cytidine-5'-Triphosphate [cytosol] + 0.154463 Phosphatidylcholine [cytosol] + 0.055374 Phosphatidylethanolamine [cytosol] + 0.020401 Cholesterol [cytosol] + 0.002914 Phosphatidylglycerol [cytosol] + 0.011658 Cardiolipin [cytosol] + 0.009898 Deoxyguanosine-5'-Triphosphate [nucleus] + 0.009442 Deoxycytidine-5'-Triphosphate [nucleus] + 0.013183 Deoxyadenosine Triphosphate [nucleus] + 0.053446 Uridine-5'-TrIphosphate [cytosol] + 0.013091 Deoxythymidine-5'-Triphosphate [nucleus] + 0.275194 D-Glucose 6-Phosphate [cytosol] + 0.126406 L-Histidine [cytosol] + 0.159671 L-Tyrosine [cytosol] + 0.286078 L-Isoleucine [cytosol] + 0.545544 L-Leucine [cytosol] + 0.013306 L-Tryptophan [cytosol] + 0.259466 L-Phenylalanine [cytosol] + 0.412484 L-Proline [cytosol] + 0.005829 Phosphatidylserine [cytosol] + 0.017486 Sphingomyelin [cytosol] + 0.352607 L-Valine [cytosol] => 20.6508 Proton [cytosol] + 20.6508 Adenosine Diphosphate [cytosol] + 20.6508 Orthophosphate [cytosol]

Biomass reaction Biomass maintenance reaction without replication precursors: 20.6508 Water + 20.7045 Adenosine Triphosphate + 0.38587 L-Glutamate + 0.35261 L-Aspartate + 0.036117 Guanosine-5'-Triphosphate + 0.50563 L-Alanine + 0.27942 L-Asparagine + 0.046571 L-Cysteine + 0.326 L-Glutamine + 0.53889 Glycine + 0.39253 L-Serine + 0.31269 L-Threonine + 0.59211 L-Lysine + 0.35926 L-Arginine + 0.15302 L-Methionine + 0.023315 1-Phosphatidyl-1D-Myo-Inositol + 0.039036 Cytidine-5'-Triphosphate + 0.15446 Phosphatidylcholine + 0.055374 Phosphatidylethanolamine + 0.020401 Cholesterol + 0.002914 Phosphatidylglycerol + 0.011658 Cardiolipin + 0.053446 Uridine-5'-TrIphosphate + 0.27519 D-Glucose 6-Phosphate + 0.12641 L-Histidine + 0.15967 L-Tyrosine + 0.28608 L-Isoleucine + 0.54554 L-Leucine + 0.013306 L-Tryptophan + 0.25947 L-Phenylalanine + 0.41248 L-Proline + 0.005829 Phosphatidylserine + 0.017486 Sphingomyelin + 0.35261 L-Valine => 20.6508 Proton + 20.6508 Adenosine Diphosphate + 20.6508 Orthophosphate